Category: pDC precursor
Organism: Homo sapiens
Source: CellTypist, cell type

Members (7):
CCDC50, FCGR2C, FMO2, IL3RA, IRF7, MYBPH, TRBV11-3